Complex: DNA-dependent protein kinase complex
Organism: Mus musculus
Complex Portal accession: CPX-3424
Also called: DNA-PK; PRKDC:XRCC5:XRCC6 heterotrimer; DNA-PKc:Ku70:Ku80 heterotrimer
Assembly: Heterotrimer

Serine/threonine-protein kinase complex, central to the nonhomologous end joining (NHEJ) DNA-repair pathway, which rejoins double-strand breaks. It is also required for V(D)J recombination, a process that utilizes NHEJ to promote immune system diversity. Directly impacts transcriptional regulation, in part potentially by phosphorylating the C-terminal domain of RNA polymerse II. The XRCC5/6 heterodimer binds ends of dsDNA and both recruits PRKDC to DNA double strand breaks and stimulates its kinase activity.

Properties: The structure of PRKDC consists of an N-terminal region, a circular cradle unit, and the kinase head domain. The N-terminal L-shaped region is further divided into the arm (residues 1-400) and the bridge (residues 401-890). The bridge connects to the top of the circular cradle and contacts the C-terminal head region. A front aperture is formed by the circular cradle and a bottom aperture is formed by the arm and the bottom part of the circular cradle and both are large enough to allow the passage of dsDNA. The XRCC5 globular domain binds at the arm region of PRKDCs, which is adjacent to the general location of the XRCC6/XRCC5 DNA-binding domains. The long flexible linker between the XRCC5 C-terminal region and the core XRCC6/XRCC5 DNA-binding domains may allow concerted DNA binding and XRCC translocation.

Gene Ontology: DNA-dependent protein kinase activity (GO:0004677); ATP binding (GO:0005524); double-stranded DNA binding (GO:0003690); DNA-dependent protein kinase complex (GO:0070418); double-strand break repair via nonhomologous end joining (GO:0006303)

Components:
1. the complex Ku70:Ku80 complex (CPX-2047), 1 copy
2. Prkdc (DNA-dependent protein kinase catalytic subunit, UniProt P97313), 1 copy

All protein subunits: Prkdc, Xrcc5, Xrcc6
EC: 2.7.11.1
Evidence: biological system reconstruction evidence based on orthology evidence used in manual assertion (ECO:0005544)
References: PMID 25550082